A compound

Properties:
  Formula: C20H28O4
  Exact mass: 332.1988
  Mol weight: 332.4339

The compound described above: 17beta-Hydroxy-4-oxa-5alpha-androst-1-en-3-one acetate
KEGG compound C15068

Cross-references:
  PubChem: 17396065
  ChEBI: 79588
  NIKKAJI: J2.792.299F
